AMP biosynthesis via salvage pathway in Streptococcus agalactiae serotype III (strain NEM316)

Class: Purine metabolism

Sub-pathway: AMP from ADP
Step 1 of 1: Adenylate kinase, gene adk (gbs0079), UniProt P65203, EC 2.7.4.3
  AMP + ATP = 2 ADP [RHEA:12973]
  Location: Cytoplasm
  Evidence for the pathway: by sequence model

Sub-pathway: AMP from adenine
Step 1 of 1: Adenine phosphoribosyltransferase, gene apt (gbs1278), UniProt Q8E4W5, EC 2.4.2.7
  AMP + diphosphate = 5-phospho-alpha-D-ribose 1-diphosphate + adenine [RHEA:16609]
  Location: Cytoplasm
  Evidence for the pathway: by sequence model
